Organism: Homo sapiens
Source: CORUM
Cell line: HSC-3 cells, SAS cells
Purification: coimmunoprecipitation
Reference: PMID 35004310

Subunits (2):
- EFNB1 (ephrin B1): Ephrin-B1
- TUBB4B (tubulin beta 4B class IVb): Tubulin beta-4B chain

Complex: EFNB1-TUBB4B complex
Functions: protein localization to membrane
Disease: Cancer stem cell (CSC) niche is a crucial factor modulating tumor progression and treatment outcomes. TUBB4B was found to be overexpressed in the membranes of stem cell enriched cultures. TUBB4B and Ephrin-B1 cohabit in the CSC niche. Ephrin-B1 is a signaling protein, the abrogation of which reduces the self-renewal of oral cancer stem cells. TUBB4B regulates the membrane localization of Ephrin-B1.
